MNXR178329: RXN-9267.c

Reaction: caffeic acid (MNXM1370996) = 2'-Hydroxy caffeic acid (MNXM34227) + a demethylated methyl acceptor (MNXM96057)
Not balanced or not checked.
Compounds:
- caffeic acid (MNXM1370996; chebi:36281), C9H8O4, charge 0, SMILES O=C(O)C=CC1=CC(O)=C(O)C=C1
- 2'-Hydroxy caffeic acid (MNXM34227; chebi:81490), C8H7O3*, charge 0, SMILES [*]/C=C/C1=CC(O)=C(O)C=C1O
- a demethylated methyl acceptor (MNXM96057; metacycM:Demethylated-methyl-acceptors), H4*, charge 0, SMILES [H][*]([H])([H])[H]

The same reaction in each source database:
- ModelSEED rxn28468 (RXN-9267.c): CAFFEATE = 2'-Hydroxy caffeic acid + Demethylated-methyl-acceptors
